A drug

## Properties
* Formula: C23H22FN3O3
* Exact mass: 407.1645
* Mol weight: 407.44

## Efficacy
* Antineoplastic, Tyrosine kinase inhibitor

## Targets
* VEGFR1 (FLT1)
* VEGFR2 (KDR)
* VEGFR3 (FLT4)
* FGFR
* PDGFR
* KIT (CD117)

## Pathways of the targets
* MAPK signaling pathway (hsa04010)
* PI3K-Akt signaling pathway (hsa04151)
* Pathways in cancer (hsa05200)

## Class
* Antineoplastic
* DG01918  Tyrosine kinase inhibitor

Name of this drug: Catequentinib (USAN/INN)
KEGG drug D12526
Also called: Anlotinib

## Classification
* Drug groups > Antineoplastic > DG01918  Tyrosine kinase inhibitor > DG03258  Catequentinib
* Target-based classification of drugs > Protein kinases > Receptor tyrosine kinases (RTK) > PDGFR family > PDGFR
* Target-based classification of drugs > Protein kinases > Receptor tyrosine kinases (RTK) > PDGFR family > KIT (CD117)
* Target-based classification of drugs > Protein kinases > Receptor tyrosine kinases (RTK) > FGFR family > FGFR
* Target-based classification of drugs > Protein kinases > Receptor tyrosine kinases (RTK) > VEGFR family > VEGFR1 (FLT1)
* Target-based classification of drugs > Protein kinases > Receptor tyrosine kinases (RTK) > VEGFR family > VEGFR2 (KDR)
* Target-based classification of drugs > Protein kinases > Receptor tyrosine kinases (RTK) > VEGFR family > VEGFR3 (FLT4)

## Comment
* Chemical structure group: DG03258

## Cross-references
* CAS: 1058156-90-3
* PubChem: 497620939
